UMI-77
Homo sapiens, Comparative Toxicogenomics Database, MeSH C000592878

UMI-77 results in increased expression of protein:
- BAK1, BAX (PMID 24019208)

UMI-77 results in increased activity of protein:
- BAX (PMID 24019208)

UMI-77 results in decreased expression of protein:
- BIRC5 (PMID 24019208)

UMI-77 results in increased cleavage of protein:
- CASP3 (PMID 24019208)

UMI-77 affects the localization of protein:
- DIABLO (PMID 24019208)

Interactions in context:
- UMI-77 inhibits the reaction [MCL1 protein binds to BAK1 protein] (PMID 24019208)
- UMI-77 inhibits the reaction [MCL1 protein binds to BAX protein] (PMID 24019208)

Effects on cell and tissue processes:
- MCL1 protein promotes the reaction [UMI-77 results in increased positive regulation of apoptotic process], in Pancreas, Cell Line, Tumor (PMID 24019208)
- UMI-77 results in increased positive regulation of apoptotic process, in Pancreas, Cell Line, Tumor (PMID 24019208)
- MCL1 protein promotes the reaction [UMI-77 results in decreased positive regulation of cell population proliferation], in Pancreas, Cell Line, Tumor (PMID 24019208)
- UMI-77 results in decreased positive regulation of cell population proliferation, in Pancreas, Cell Line, Tumor (PMID 24019208)
- UMI-77 results in increased positive regulation of release of cytochrome c from mitochondria, in Pancreas, Cell Line, Tumor (PMID 24019208)
